Data on one enzyme class from the literature (BRENDA)
Reaction: L-prolyl-[peptidyl-carrier protein] + 2 electron-transfer flavoprotein = 1H-pyrrole-2-carbonyl-[peptidyl-carrier protein] + 2 reduced electron-transfer flavoprotein

Thomas, M.; Burkart, M.; Walsh, C. Conversion of L-proline to pyrrolyl-2-carboxyl-S-PCP during undecylprodigiosin and pyoluteorin biosynthesis (2002), Chem. Biol., 9, 171-184 .
Organisms: Streptomyces coelicolor, Streptomyces coelicolor A(3)2
Natural substrates and products: S-(L-prolyl)-[peptidyl-carrier protein] + electron-transfer flavoprotein -> S-(1H-pyrrole-2-carbonyl)-[peptidyl-carrier protein] + reduced electron-transfer flavoprotein [Streptomyces coelicolor, Streptomyces coelicolor A(3)2]
Substrates and products: no activity with L-prolyl-S-CoA [Streptomyces coelicolor, Streptomyces coelicolor A(3)2]
Cofactors: FAD [Streptomyces coelicolor]
Subunits: x * 40000, SDS-PAGE [Streptomyces coelicolor]
Cloning: expressed in Escherichia coli BL21(DE3) cells [Streptomyces coelicolor]
Purification: Q sepharose column chromatography [Streptomyces coelicolor]

Garneau-Tsodikova, S.; Dorrestein, P.; Kelleher, N.; Walsh, C. Protein assembly line components in prodigiosin biosynthesis Characterization of PigA,G,H,I,J (2006), J. Am. Chem. Soc., 128, 12600-12601 .
Organisms: Serratia sp.
Natural substrates and products: S-(L-prolyl)-[peptidyl-carrier protein PigG] + electron-transfer flavoprotein -> S-(1H-pyrrole-2-carbonyl)-[peptidyl-carrier protein PigG] + reduced electron-transfer flavoprotein
Cofactors: FAD
Subunits: x * 42000, SDS-PAGE
Cloning: expressed in Escherichia coli BL21(DE3) cells

Harris, A.; Williamson, N.; Slater, H.; Cox, A.; Abbasi, S.; Foulds, I.; Simonsen, H.; Leeper, F.; Salmond, G. The Serratia gene cluster encoding biosynthesis of the red antibiotic, prodigiosin, shows species- and strain-dependent genome context variation (2004), Microbiology, 150, 3547-3560 .
Organisms: Serratia marcescens, Serratia marcescens ATCC 274, Serratia sp.
Natural substrates and products: S-(L-prolyl)-[peptidyl-carrier protein] + electron-transfer flavoprotein -> S-(1H-pyrrole-2-carbonyl)-[peptidyl-carrier protein] + reduced electron-transfer flavoprotein [Serratia sp., Serratia marcescens, Serratia marcescens ATCC 274]
Cofactors: FAD [Serratia sp., Serratia marcescens]

Enzyme: EC 1.3.8.14: L-prolyl-[peptidyl-carrier protein] dehydrogenase.
Class: Oxidoreductases > Acting on the CH-CH group of donors > With a flavin as acceptor
Synonyms: bmp3, L-prolyl-PCP dehydrogenase, L-prolyl-S-PCP dehydrogenase, PigA, pltE, redW, SC2E9.20
KEGG pathways: Biosynthesis of secondary metabolites; Novobiocin biosynthesis
MetaCyc pathways: brominated pyrroles biosynthesis; clorobiocin biosynthesis; prodigiosin biosynthesis; pyoluteorin biosynthesis; pyrrolomycin biosynthesis; streptorubin B biosynthesis
Thomas 2002, Names used: L-prolyl-S-PCP dehydrogenase [Streptomyces coelicolor]; pltE [Streptomyces coelicolor]; redW [Streptomyces coelicolor]; SC2E9.20 [Streptomyces coelicolor]
Garneau-Tsodikova 2006, Protein: pigA (Q5W271)
Garneau-Tsodikova 2006, Names used: PigA
Harris 2004, Protein: pigA (Q5W271) [Serratia marcescens, Serratia marcescens ATCC 274, Serratia sp.]
Harris 2004, Names used: L-prolyl-PCP dehydrogenase [Serratia sp., Serratia marcescens]; PigA [Serratia sp., Serratia marcescens]